MNXR109466: R05302

Reaction: 2-oxoglutarate + O-Carbamoyl-deacetylcephalosporin C + O2 = CO2 + succinate + 7a-Hydroxy-o-carbamoyl-deacetylcephalosporin C
Mass and charge balanced.
Compounds:
- 2-oxoglutarate (MNXM1368744; chebi:16810), C5H4O5, charge -2, SMILES O=C([O-])CCC(=O)C(=O)[O-]
- O-Carbamoyl-deacetylcephalosporin C (MNXM5246; chebi:7678), C15H20N4O8S, charge 0, SMILES NC(=O)OCC1=C(C(=O)O)N2C(=O)[C@@H](NC(=O)CCC[C@@H](N)C(=O)O)[C@H]2SC1
- O2 (MNXM735438; chebi:15379), O2, charge 0, SMILES O=O
- CO2 (MNXM13; chebi:16526), CO2, charge 0, SMILES O=C=O
- succinate (MNXM25; chebi:30031), C4H4O4, charge -2, SMILES O=C([O-])CCC(=O)[O-]
- 7a-Hydroxy-o-carbamoyl-deacetylcephalosporin C (MNXM5030; chebi:2286), C15H20N4O9S, charge 0, SMILES NC(=O)OCC1=C(C(=O)O)N2C(=O)[C@@](O)(NC(=O)CCC[C@@H](N)C(=O)O)[C@H]2SC1

The same reaction in each source database:
- KEGG R05302: O-Carbamoyl-deacetylcephalosporin C + 2-Oxoglutarate + Oxygen <=> 7a-Hydroxy-O-carbamoyl-deacetylcephalosporin C + Succinate + CO2
- ModelSEED rxn03614 (R05302): O2 + 2-Oxoglutarate + O-Carbamoyl-deacetylcephalosporin C = CO2 + Succinate + 7a-Hydroxy-o-carbamoyl-deacetylcephalosporin C
- ModelSEED rxn06895: O2 + 2-Oxoglutarate + O-Carbamoyl-deacetylcephalosporin C = CO2 + Succinate + 7a-Hydroxy-o-carbamoyl-deacetylcephalosporin C
